Pathway: L-histidine biosynthesis
Organism: Methylorubrum extorquens (strain CM4 / NCIMB 13688) (Methylobacterium extorquens)

Class: Amino-acid biosynthesis

Sub-pathway: L-histidine from 5-phospho-alpha-D-ribose 1-diphosphate
Step 5 of 9: Imidazole glycerol phosphate synthase subunit HisF, gene hisF (Mchl_2775), UniProt B7KPM8, EC 4.3.2.10
  5-[(5-phospho-1-deoxy-D-ribulos-1-ylimino)methylamino]-1-(5-phospho-beta-D-ribosyl)imidazole-4-carboxamide + L-glutamine = D-erythro-1-(imidazol-4-yl)glycerol 3-phosphate + 5-amino-1-(5-phospho-beta-D-ribosyl)imidazole-4-carboxamide + L-glutamate + H(+) [RHEA:24793]
  Location: Cytoplasm
  Function: IGPS catalyzes the conversion of PRFAR and glutamine to IGP, AICAR and glutamate. The HisF subunit catalyzes the cyclization activity that produces IGP and AICAR from PRFAR using the ammonia provided by the HisH subunit.
  Evidence for the pathway: by sequence model
Step 6 of 9: Imidazoleglycerol-phosphate dehydratase, gene hisB (Mchl_2771), UniProt B7KPM4, EC 4.2.1.19
  D-erythro-1-(imidazol-4-yl)glycerol 3-phosphate = 3-(imidazol-4-yl)-2-oxopropyl phosphate + H2O [RHEA:11040]
  Location: Cytoplasm
  Evidence for the pathway: by sequence model
